aflatoxin B1 (Homo sapiens): relations recorded in Recon X
The pairs below are inferred automatically from reactions and complexes. Any citations are for those, not for the pair itself.

aflatoxin B1 is used to produce aflatoxin B1 exo-8,9-epoxide [PMID 8975785, 15454734, 15579107, 16385575].